Reaction: NADH + H+ + O2 + 5-Chloro-6-hydroxynicotinate <-> NAD+ + H2O + CO2 + 3-Chloro-2,5-dihydroxypyridine (SABIO-RK)

Bordetella bronchiseptica: 6-hydroxynicotinate 3-monooxygenase (EC 1.14.13.114), nicC (A0A0H3LKL4). Source: Mechanism of 6-Hydroxynicotinate 3-Monooxygenase, a Flavin-Dependent Decarboxylative Hydroxylase Involved in Bacterial Nicotinic Acid Degradation (PMID 30810301).
  - O2 + 5-Chloro-6-hydroxynicotinate + NADH + H+ => CO2 + 3-Chloro-2,5-dihydroxypyridine + NAD+ + H2O; cofactor FAD; rate law Michaelis-Menten; recombinant; 25 °C; Km(5-Chloro-6-hydroxynicotinate) 3.9e-06 ± 5e-07 M, Kd(5-Chloro-6-hydroxynicotinate) 7e-06 ± 2e-06 M, concentration(5-Chloro-6-hydroxynicotinate) 0 to 0.00015 M, concentration(NADH) 0.0001 M, kcat/Km(5-Chloro-6-hydroxynicotinate) 5.6e+05 ± 7e+04 M^-1 s^-1, kcat 2.18 ± 0.05 s^-1, concentration(unknown compound) 2e-07 M